a cis,cis-delta21,39-3-oxo-C58:2-[acp] (cpd28420) in ModelSEED biochemistry

formula C72H134N3O10PR2S, charge 0; SMILES *[NH2+][C@@H](COP(=O)([O-])OCC(C)(C)[C@@H](O)C(=O)NCCC(=O)NCCSC(=O)CC(=O)CCCCCCCCCCCCCCCCC/C=C\CCCCCCCCCCCCCCCC/C=C\CCCCCCCCCCCCCCCCCC)C(*)=O

Synonyms: cis-cis-D21-39-3-oxo-C58-2-ACPs

MetaCyc cis-cis-D21-39-3-oxo-C58-2-ACPs

Formed in:
- Malonyl-acyl-carrierprotein- + a cis,cis-delta19-37-C56:2-[acp] <=> CO2 + Holo-ACP-Synthases + a cis,cis-delta21,39-3-oxo-C58:2-[acp] (rxn26682, EC 2.3.1.179)
- Malonyl-acyl-carrierprotein- + a cis,cis-delta19-37-C56:2-[acp] <=> CO2 + ACP + a cis,cis-delta21,39-3-oxo-C58:2-[acp] (rxn42101)
Consumed in:
- NADPH + H+ + a cis,cis-delta21,39-3-oxo-C58:2-[acp] <=> NADP + a cis,cis-delta21,39-3-hydroxyC58:2-[acp] (rxn26686, EC 1.1.1.100)